MNXR155130: Transport of 6-Oxo-Prostaglandin F1Alpha, Lactate Antiport

Reaction: 6-oxoprostaglandin F1alpha (MNXM1103704) [side 1] + (S)-lactate (MNXM1371363) [side 2] = 6-oxoprostaglandin F1alpha (MNXM1103704) [side 2] + (S)-lactate (MNXM1371363) [side 1]
Mass and charge balanced. Transport between compartments.
Compounds:
- 6-oxoprostaglandin F1alpha (MNXM1103704; chebi:28158), C20H34O6, charge 0, SMILES CCCCC[C@H](O)/C=C/[C@@H]1[C@@H](CC(=O)CCCCC(=O)O)[C@@H](O)C[C@H]1O
- (S)-lactate (MNXM1371363; chebi:16651), C3H5O3, charge -1, SMILES C[C@H](O)C(=O)[O-]

The same reaction in each source database:
- BiGG CE0955te (Transport of 6-Oxo-Prostaglandin F1Alpha, Lactate Antiport): L-Lactate [cytosol] + 6-oxo-prostaglandin F1alpha [extracellular] = L-Lactate [extracellular] + 6-oxo-prostaglandin F1alpha [cytosol]
- VMH CE0955te: L-lactate [extracellular] + 6-oxo-prostaglandin F1alpha [cytosol] => L-lactate [cytosol] + 6-oxo-prostaglandin F1alpha [extracellular]
